RHEA:88283: (4S)-4-hydroxydecanoyl-CoA + ATP = (4S)-4-phosphodecanoyl-CoA + ADP + H(+)

Left side:
- (4S)-4-hydroxydecanoyl-CoA [(4S)-hydroxydecanoyl-CoA(4−)]: CHEBI:747822; formula C31H50N7O18P3S, charge -4
- ATP [ATP(4−)]: CHEBI:30616; formula C10H12N5O13P3, charge -4; SMILES Nc1ncnc2c1ncn2[C@@H]1O[C@H](COP(=O)([O-])OP(=O)([O-])OP(=O)([O-])[O-])[C@@H](O)[C@H]1O
Right side:
- (4S)-4-phosphodecanoyl-CoA [(4S)-phosphodecanoyl-CoA(6−)]: CHEBI:747824; formula C31H49N7O21P4S, charge -6
- ADP [ADP(3−)]: CHEBI:456216; formula C10H12N5O10P2, charge -3; SMILES Nc1ncnc2c1ncn2[C@@H]1O[C@H](COP(=O)([O-])OP(=O)([O-])[O-])[C@@H](O)[C@H]1O
- H(+) [hydron]: CHEBI:15378; formula H, charge 1; SMILES [H+]
Status: approved, chemically balanced.

Literature: PMID:39174697
